Organism: Rhizobium leguminosarum bv. trifolii

Member: UDP-glucose 4-epimerase, gene exoB, UniProt Q59745, EC 5.1.3.2
  UDP-alpha-D-glucose = UDP-alpha-D-galactose [RHEA:22168]
  Cofactors: NAD(+)

Pathway: galactose metabolism (carbohydrate metabolism) in Rhizobium leguminosarum bv. trifolii.
